Biosynthesis of dudomycin A in Streptomyces albus subsp. chlorinus

Organism: Streptomyces albus subsp. chlorinus (NCBI taxon 337066)
Biosynthetic class: NRPS, Type I
Locus: VJOK01000001.1, positions 4756396-4784363. Evidence linking the locus to the compound: Heterologous expression; Knock-out studies
Annotation: completeness unknown, quality questionable.

Compounds
- dudomycin A: SMILES CC(C)CCC(O)CC(=O)NCCCCC(NC(=O)CC(CCC(C)C)OC(=O)CC(O)CCC(C)C)C(=O)O; database ids npatlas:NPA033496

Genes, in cluster order
- FM076_21110 (436 aa, + strand): acylneuraminate cytidylyltransferase. predicted role: biosynthetic, additional; domains NTP_transf_3
- FM076_21115 (NSC23515.1; 314 aa, + strand): N-acetylneuraminate synthase
- FM076_21120 (NSC23516.1; 355 aa, + strand): hypothetical protein
- FM076_21125 (NSC23517.1; 430 aa, + strand): amidohydrolase. predicted role: biosynthetic, additional
- FM076_21130 (NSC23518.1; 344 aa, + strand): BMP family ABC transporter substrate-binding protein
- FM076_21135 (NSC23519.1; 572 aa, + strand): ABC transporter ATP-binding protein. predicted role: transport
- FM076_21140 (NSC23520.1; 378 aa, + strand): ABC transporter permease. predicted role: transport
- FM076_21145 (NSC23521.1; 437 aa, + strand): ABC transporter permease. predicted role: transport
- FM076_21150 (NSC23522.1; 127 aa, + strand): cytidine deaminase. EC 3.5.4.5
- FM076_21155 (NSC23523.1; 424 aa, + strand): thymidine phosphorylase. EC 2.4.2.4
- FM076_21160 (NSC23524.1; 81 aa, + strand): hypothetical protein
- FM076_21165 (NSC23525.1; 174 aa, + strand): hypothetical protein
- FM076_21170 (NSC23526.1; 282 aa, + strand): helix-turn-helix domain-containing protein
- FM076_21175 (NSC23527.1; 66 aa, + strand): hypothetical protein
- FM076_21180 (NSC23528.1; 168 aa, + strand): hypothetical protein
- FM076_21185 (NSC23529.1; 220 aa, + strand): class I SAM-dependent methyltransferase. predicted role: biosynthetic, additional
- FM076_21190 (23 aa, + strand): metallopeptidase family protein
- FM076_21195 (NSC23530.1; 1371 aa, - strand): amino acid adenylation domain-containing protein. predicted role: biosynthetic; domain order Condensation_Starter - AMP-binding - PCP - Thioesterase
- FM076_21200 (NSC23531.1; 432 aa, - strand): MFS transporter. predicted role: transport
- FM076_21205 (NSC23532.1; 329 aa, + strand): LysR family transcriptional regulator. predicted role: regulatory
- FM076_21210 (NSC23533.1; 333 aa, + strand): class I SAM-dependent methyltransferase. predicted role: biosynthetic, additional; domain order oMT
- FM076_21215 (NSC23534.1; 222 aa, - strand): hypothetical protein
- FM076_21220 (NSC23535.1; 278 aa, - strand): alpha/beta hydrolase

Assembly line
Module Unk01 on FM076_21195 (NRPS type1): adenylation selecting lysine [Structure-based inference [PMID 33207845]]

References: PMID 33207845, doi:10.3390/microorganisms8111800